TRAPPC6B (trafficking protein particle complex 6B)
Signalling relations curated in SPIKE. Organism: Homo sapiens.

- Interacts with: ACO2 (IP) [PMID 16713569]; COPS5 (IP) [PMID 16713569]; TRAPPC3 (IP) [PMID 18930054]